cation channel sperm-associated protein 1
KEGG ortholog K16889
Symbol: CATSPER1

Diseases:
- Spermatogenic failure (H01282)

Functional classification:
- KEGG Orthology (KO) > Brite Hierarchies > Protein families: signaling and cellular processes > Cilium and associated proteins
- KEGG Orthology (KO) > Brite Hierarchies > Protein families: signaling and cellular processes > Ion channels
- Cilium and associated proteins > Motile cilia and associated proteins > Sperm associated proteins
- Ion channels > Voltage-gated cation channels > Calcium channel, sperm-associated (CatSper)

Genes in model organisms:
- Homo sapiens (human): CATSPER1
- Mus musculus (house mouse): Catsper1
- Rattus norvegicus (rat): Catsper1

Cross-references:
- GO: 0005227 0005245
- TC: 1.A.1.19.1 1.A.1.19.3

References:
- Ren D et al. A sperm ion channel required for sperm motility and male fertility. Nature 413:603-9 (2001) doi:10.1038/35098027
